MNXR139383: deisopropylhydroxyatrazine aminohydrolase

Reaction: N-ethylammelide + NH4(+) = H(+) + 4-amino-6-(ethylamino)-1,3,5-triazin-2-ol + H2O
Mass and charge balanced.
Compounds:
- N-ethylammelide (MNXM1103722; chebi:27900), C5H8N4O2, charge 0, SMILES CCNC1=NC(O)=NC(O)=N1
- NH4(+) (MNXM729302; chebi:28938), H4N, charge 1, SMILES [H][N+]([H])([H])[H]
- H(+) (MNXM1; mnx:PROTON), H, charge 1, SMILES [H+]
- 4-amino-6-(ethylamino)-1,3,5-triazin-2-ol (MNXM4358; chebi:28363), C5H9N5O, charge 0, SMILES CCNC1=NC(N)=NC(O)=N1
- H2O (WATER; mnx:WATER), H2O, charge 0, SMILES [H]O[H]
EC numbers: 3.5.4.-; 3.5.99.-

The same reaction in each source database:
- KEGG R05574 (deisopropylhydroxyatrazine aminohydrolase): Deisopropylhydroxyatrazine + H2O <=> N-Ethylammelide + Ammonia
- MetaCyc R464-RXN: H+ + N-ethylammeline + H2O => N-ethylammelide + ammonium
- ModelSEED rxn03859 (Deisopropylhydroxyatrazine aminohydrolase; R05574): H2O + H+ + Deisopropylhydroxyatrazine = NH3 + 2,4-Dihydroxy-6-(N'-ethyl)amino-1,3,5-triazine
- ModelSEED rxn46309: H2O + H+ + Deisopropylhydroxyatrazine = 2,4-Dihydroxy-6-(N'-ethyl)amino-1,3,5-triazine + NH4+
